Central cell, female gametophytic cells
Arabidopsis thaliana, GreenCells

Tissue: female gametophytic cells

Published markers (5):
- FWA (FLOWERING WAGENINGEN): -; https://doi.org/10.1186/s13059-020-02094-0
- LCR80 (low-molecular-weight cysteine-rich 80): -; https://doi.org/10.1186/s13059-020-02094-0
- DME (HhH-GPD base excision DNA repair family protein): -; https://doi.org/10.1186/s13059-020-02094-0
- AT3G04540 (Cysteine-rich protein): -; https://doi.org/10.1186/s13059-020-02094-0
- AT3G10890 (Glycosyl hydrolase superfamily protein): -; https://doi.org/10.1186/s13059-020-02094-0
